SFSWAP (splicing factor SWAP)
Homo sapiens, CollecTRI2

Regulator class: candidate transcription cofactor
Content: signed links from curated resources and from text mining of abstracts (ExTRI2); counts in brackets are statements of an increase or a decrease

Activated targets (3):
- CACYBP (calcyclin binding protein): ExTRI2; PMID 35184390
- IL4 (interleukin 4): ExTRI2; PMID 9697734
- IL5 (interleukin 5): ExTRI2; PMID 9697734

Repressed targets (1):
- PTPRC (protein tyrosine phosphatase receptor type C): ExTRI2 (0 up, 2 down); PMID 10092085, 8940107, 16738036

Targets with no sign in the literature, given a positive sign by the database's default rules (1):
- FN1 (fibronectin 1): ExTRI2; PMID 8940107
